An enzyme

Reaction:
S-adenosyl-L-methionine + 3-O-acetyl-4'-O-demethylpapaveroxine = S-adenosyl-L-homocysteine + 3-O-acetylpapaveroxine

Reactions in KEGG:
Narcotoline + S-Adenosyl-L-methionine <=> alpha-Narcotine + S-Adenosyl-L-homocysteine (R12262)
4'-O-Desmethyl-3-O-acetylpapaveroxine + S-Adenosyl-L-methionine <=> 3-O-Acetylpapaveroxine + S-Adenosyl-L-homocysteine (R11692)

Substrates:
S-adenosyl-L-methionine; 3-O-acetyl-4'-O-demethylpapaveroxine

Products:
S-adenosyl-L-homocysteine; 3-O-acetylpapaveroxine

Pathways:
Isoquinoline alkaloid biosynthesis (map00950)
Metabolic pathways (map01100)
Biosynthesis of secondary metabolites (map01110)

The enzyme described above: 3-O-acetyl-4'-O-demethylpapaveroxine 4'-O-methyltransferase
EC 2.1.1.352
Class: Transferases > Transferring one-carbon groups > Methyltransferases
Systematic name: S-adenosyl-L-methionine:3-O-acetyl-4'-O-demethylpapaveroxine 4'-O-methyltransferase

Comment:
This activity is part of the noscapine biosynthesis pathway, as characterized in the plant Papaver somniferum (opium poppy). It is catalysed by heterodimeric complexes of the OMT2 gene product and the product of either OMT3 or 6OMT. OMT2 is the catalytic subunit in both complexes.

Orthologs:
3-O-acetyl-4'-O-demethylpapaveroxine 4'-O-methyltransferase subunit OMT2 (OMT2, K23157)

History:
EC 2.1.1.352 created 2018

References:
Li Y and Smolke CD. Engineering biosynthesis of the anticancer alkaloid noscapine in yeast. Nat Commun 7:12137 (2016) PMID:27378283
Park MR et al. Heterodimeric O-methyltransferases involved in the biosynthesis of noscapine in opium poppy. Plant J 95:252-267 (2018) PMID:29723437
